Reaction: 2-Oxoglutarate + L-Arogenate <-> L-Glutamate + Prephenate (SABIO-RK)

Arabidopsis thaliana: aspartate transaminase (EC 2.6.1.1), PAT (Q9SIE1). Source: Prephenate aminotransferase directs plant phenylalanine biosynthesis via arogenate (PMID 21102469).
  - L-Glutamate + Prephenate => L-Arogenate + 2-Oxoglutarate; cofactor Pyridoxal phosphate; recombinant; pH 8, 37 °C; concentration(Prephenate) 0 to 0.00375 M, kcat 9 ± 0.9 s^-1, Vmax 0.0001734 ± 1.73e-05 mol s^-1 g^-1, kcat/Km(Prephenate) 1.3e+04 ± 800 M^-1 s^-1, concentration(Pyridoxal phosphate) 0.0002 M, Km(Prephenate) 0.000684 ± 3.6e-05 M, concentration(L-Glutamate) 0.02 M, concentration(unknown compound) 0.002 mg/ml
  - Prephenate + L-Glutamate => 2-Oxoglutarate + L-Arogenate; cofactor Pyridoxal phosphate; rate law Michaelis-Menten; recombinant; pH 8, 37 °C; concentration(unknown compound) 0.002 mg/ml, Km(L-Glutamate) 0.002695 ± 0.000198 M, concentration(Pyridoxal phosphate) 0.0002 M, Vmax 9.07e-05 ± 8.9e-06 mol s^-1 g^-1, concentration(Prephenate) 0.003 M, kcat 4.7 ± 0.5 s^-1, kcat/Km(L-Glutamate) 1700 ± 100 M^-1 s^-1
Petunia hybrida: aspartate transaminase (EC 2.6.1.1), PPA-AT (E9L7A5). Source: Prephenate aminotransferase directs plant phenylalanine biosynthesis via arogenate (PMID 21102469).
  - L-Glutamate + Prephenate => 2-Oxoglutarate + L-Arogenate; cofactor Pyridoxal phosphate; recombinant; pH 8, 37 °C; concentration(L-Glutamate) 0.02 M, Km(Prephenate) 0.000478 ± 8.1e-05 M, kcat/Km(Prephenate) 2.82e+04 ± 1200 M^-1 s^-1, concentration(Pyridoxal phosphate) 0.0002 M, concentration(unknown compound) 0.0016 mg/ml, kcat 13.4 ± 2.2 s^-1, concentration(Prephenate) 0 to 0.00375 M, Vmax 0.0002537 ± 4.14e-05 mol s^-1 g^-1
  - Prephenate + L-Glutamate => 2-Oxoglutarate + L-Arogenate; cofactor Pyridoxal phosphate; rate law Michaelis-Menten; recombinant; pH 8, 37 °C; kcat/Km(L-Glutamate) 1400 ± 100 M^-1 s^-1, kcat 4.5 ± 0.1 s^-1, concentration(Pyridoxal phosphate) 0.0002 M, concentration(Prephenate) 0.003 M, Km(L-Glutamate) 0.003328 ± 0.000237 M, concentration(unknown compound) 0.0016 mg/ml, Vmax 8.51e-05 ± 2.3e-06 mol s^-1 g^-1
  - 2-Oxoglutarate + L-Arogenate => L-Glutamate + Prephenate; cofactor Pyridoxal phosphate; rate law Michaelis-Menten; recombinant; pH 8, 37 °C; kcat 6.4 ± 0.4 s^-1, concentration(Pyridoxal phosphate) 0.0002 M, kcat/Km(L-Arogenate) 3100 ± 100 M^-1 s^-1, Km(L-Arogenate) 0.00206 ± 0.000119 M, concentration(unknown compound) 0.008 mg/ml, Vmax 0.0001205 ± 7.4e-06 mol s^-1 g^-1, concentration(L-Arogenate) 0 to 0.005 M, concentration(2-Oxoglutarate) 0.02 M